REPS1 (RALBP1 associated Eps domain containing 1)
Signalling relations curated in SPIKE. Organism: Homo sapiens.

Interacts with: HSF1 (IP) [PMID 16189514]; STON2 [PMID 18200045]; RALB (IP) [PMID 16189514]; GRB2 (IP) [PMID 16189514]; CFTR (Y2H) [PMID 17145710]